Curated chemical-gene interactions, Comparative Toxicogenomics Database
Organism: Bos taurus

The compound results in increased phosphorylation of protein:
- CDH5, CTNNB1, CTNND1, JUP, PECAM1 (PMID 12626337)

The compound affects the transport of protein:
- ALB (PMID 12626337)

Interactions in context:
- herbimycin inhibits the reaction [the compound affects the transport of ALB protein] (PMID 12626337)

Compound: Vanadates (MeSH D014638)
